A biochemical reaction

Equation:
Acetyl-CoA + UDP-2-acetamido-3-amino-2,3-dideoxy-alpha-D-glucuronate <=> CoA + UDP-2,3-diacetamido-2,3-dideoxy-alpha-D-glucuronate

Compounds:
  CoA (C00010, C21H36N7O16P3S)
  Acetyl-CoA (C00024, C23H38N7O17P3S)
  UDP-2,3-diacetamido-2,3-dideoxy-alpha-D-glucuronate (C19725, C19H28N4O18P2)
  UDP-2-acetamido-3-amino-2,3-dideoxy-alpha-D-glucuronate (C20359, C17H26N4O17P2)

Substrate-product pairs:
  CoA / Acetyl-CoA (RC00004)
  UDP-2,3-diacetamido-2,3-dideoxy-alpha-D-glucuronate / UDP-2-acetamido-3-amino-2,3-dideoxy-alpha-D-glucuronate (RC00166)

Pathways:
  Biosynthesis of various nucleotide sugars (map00541)
  Metabolic pathways (map01100)
  Biosynthesis of nucleotide sugars (map01250)

Modules:
  UDP-ManNAc3NAcA biosynthesis, UDP-GlcNAc => UDP-ManNAc3NAcA (M01035)

This reaction is acetyl-CoA:UDP-2-acetamido-3-amino-2,3-dideoxy-alpha-D-glucuronate 3-N-acetyltransferase.
KEGG reaction R10100

Enzymes:
  UDP-2-acetamido-3-amino-2,3-dideoxy-glucuronate N-acetyltransferase (EC 2.3.1.201)

Orthologs:
  UDP-2-acetamido-3-amino-2,3-dideoxy-glucuronate N-acetyltransferase (wbpD, wlbB, K13018)

Cross-references:
  RHEA: 33590
